Target: SAMD8
Organism: Homo sapiens
Identifier: Q96LT4
Protein name: Sphingomyelin synthase-related protein 1

Regulation collected from pathway and interaction resources:
TGFBR1 (TGF-beta receptor type-1) acts on SAMD8 [HPRD, PhosphoPoint; PMID 15761153]
AR (Androgen receptor) regulates transcription of SAMD8 [HTRIdb; PMID 20610535]

Intercellular roles and location: intracellular, receptor, transmembrane